HHEX (hematopoietically expressed homeobox)
Signalling relations curated in SPIKE. Organism: Homo sapiens.

Downstream: HHEX regulates (effect not stated) GSC by transcription regulation [Brickman 2000, PMID 10804173] [Williams 2008, PMID 18755198]
Downstream: HHEX regulates (effect not stated) ESM1 by transcription regulation [Cong 2006, PMID 16764824]
Downstream: HHEX regulates (effect not stated) NRP1 by transcription regulation [Nakagawa 2003, PMID 12588764]
Downstream: HHEX regulates (effect not stated) CHRD by transcription regulation [Brickman 2000, PMID 10804173]
Downstream: HHEX regulates (effect not stated) VEGFA by transcription regulation [Guo 2003, PMID 12791650]
Downstream: HHEX regulates (effect not stated) TIE1 by transcription regulation [Nakagawa 2003, PMID 12588764]
Downstream: HHEX regulates (effect not stated) TG by transcription regulation [Pellizzari 2000, PMID 10871399]
Downstream: HHEX regulates (effect not stated) TEK by transcription regulation [Nakagawa 2003, PMID 12588764]
Downstream: HHEX regulates (effect not stated) ITGA5 by transcription regulation [Nakagawa 2003, PMID 12588764]
Downstream: HHEX regulates (effect not stated) FLT1 by transcription regulation [Nakagawa 2003, PMID 12588764]
Downstream: HHEX regulates (effect not stated) SLC5A5 by transcription regulation [Puppin 2006, PMID 16854221]
Downstream: HHEX regulates (effect not stated) KDR by transcription regulation [Nakagawa 2003, PMID 12588764]
Downstream: HHEX regulates (effect not stated) SLC10A1 by transcription regulation [Denson 2000, PMID 10767553]
Interacts with: KRTAP4-12 (IP) [PMID 16189514, 16713569]; CSNK2B [PMID 19324893]; GATA6 [PMID 15016828]; CTBP2 (IP) [PMID 16713569]; TBP [PMID 11054411]; TLE1 [PMID 15187083]; GATA3 [PMID 15016828]; EFEMP2 (IP) [PMID 16189514, 16713569]; EIF4E [PMID 12554669]; PSMA3 [PMID 12826010]; PML (IP) [PMID 10597310, 16189514]; GATA2 [PMID 15016828]; JUN [PMID 11551904]